Type: complex
Organism: Homo sapiens

Curated causal relations that act on it:
1. BMP7 (Bone morphogenetic protein 7) up-regulates [this complex] by binding.
  Evidence (PMID 11282024; Mus musculus, C2C12 cell): Bmp-4 and gdf-5 are known to bind to activin receptor-like kinase 3 (alk-3) and/or alk-6 (also termed bmp type ia and type ib receptors, respectively), whereas bmp-6 and bmp-7 preferentially bind to alk-2
2. ACVR1 (Activin receptor type-1) is a component of [this complex].
  Evidence (PMID 7791754; Homo sapiens): Bmpr-ii is a transmembrane serine/threonine kinase that binds bmp-2 and bmp-7 in association with multiple type i receptors, including bmpr-ia/brk1, bmpr-ib, and actr-i, which is also an activin type i receptor.
3. BMPR2 (Bone morphogenetic protein receptor type-2) is a component of [this complex].
  Evidence (PMID 7791754; Homo sapiens): Bmpr-ii is a transmembrane serine/threonine kinase that binds bmp-2 and bmp-7 in association with multiple type i receptors, including bmpr-ia/brk1, bmpr-ib, and actr-i, which is also an activin type i receptor.

Regulated entity: ACVR1/BMPR2
Identifier: SIGNOR-C30
Members: ACVR1, BMPR2